RAN
Organism: Homo sapiens
Identifier: P62826
Protein name: GTP-binding nuclear protein Ran

Regulation collected from pathway and interaction resources:
1. RCC1 (Regulator of chromosome condensation) activates RAN [BioGRID, HINT, HPRD, IntAct, Lit-BM-17, SPIKE, Wang; PMID 10369786, 10827954, 11336674, 20565941, 7988569, 10811801, 18617507, 29997244, 31467278, 33961781, 35271311, 37398436, 7891706, 1961752, 26186194, 16189514]
2. RANBP1 (Ran-specific GTPase-activating protein) activates RAN [BioGRID, HINT, HPRD, IntAct, Lit-BM-17, SPIKE, Wang; PMID 11832950, 12649209, 9111043, 9315840, 10779340, 10811801, 33961781, 35271311, 7603572, 7891706, 9305944, 20805321, 17145710]
3. RANBP2 (E3 SUMO-protein ligase RanBP2) activates RAN [BioGRID, Cui2007, HINT, HPRD, IntAct, Lit-BM-17, Wang; PMID 10318915, 10078529, 24855949, 26272610, 33961781, 35271311, 35679405, 7603572, 21988832, 11470507, 20547757]
4. RANGAP1 (Ran GTPase-activating protein 1) activates RAN [BioGRID, HINT, HPRD, SPIKE, Wang; PMID 10394366, 7744835, 8146159, 33961781, 35271311, 9219684, 16189514]
5. NUP153 (Nuclear pore complex protein Nup153) activates RAN [HINT, HPRD, Wang; PMID 10202161, 24855949, 26496610, 33961781, 35271311]
6. KPNA2 (Importin subunit alpha-1) activates RAN [Cui2007, HINT, Wang; PMID 11024021, 35271311, 9428644]
7. NUP50 (Nuclear pore complex protein Nup50) activates RAN [HINT, HPRD, Wang; PMID 35271311, 35679405, 12176322]
8. PAK4 (Serine/threonine-protein kinase PAK 4) activates RAN [HPRD, PhosphoSite, REACH, SIGNOR, iPTMnet; PMID 20805321, 22960742, 23162738]
9. UBE2I (SUMO-conjugating enzyme UBC9) activates RAN [HINT, Wang; PMID 26496610, 33961781, 35271311]
10. XPO5 (Exportin-5) activates RAN [BioGRID, HINT, HPRD, Lit-BM-17, SPIKE, Wang; PMID 20951941, 11777942, 16189514]
11. ABL1 (Tyrosine-protein kinase ABL1) activates RAN [HPRD, PhosphoPoint, SPIKE; PMID 11420673, 20841568]
12. NUP214 (Nuclear pore complex protein Nup214) activates RAN [HINT, Wang; PMID 33961781, 35271311]
13. NUP62 (Nuclear pore glycoprotein p62) activates RAN [HINT, Wang; PMID 33961781, 35271311]
14. PLK1 (Serine/threonine-protein kinase PLK1) activates RAN [HPRD, PhosphoSite, RLIMS-P, SIGNOR, iPTMnet; PMID 16930555, 20805321]
15. BMPR1B (Bone morphogenetic protein receptor type-1B) acts on RAN [HPRD, PhosphoPoint; PMID 15761153]
16. MYCBP2 (E3 ubiquitin-protein ligase MYCBP2) activates RAN [SIGNOR; PMID 26304119]
17. NEK9 (Serine/threonine-protein kinase Nek9) acts on RAN [HPRD, PhosphoPoint; PMID 12101123]
18. SIRT7 (NAD-dependent protein deacetylase sirtuin-7) inhibits RAN [SIGNOR; PMID 31075303]
19. TGFBR1 (TGF-beta receptor type-1) acts on RAN [HPRD, PhosphoPoint; PMID 15761153]
20. Signalling regulators without a cited paper, each activates RAN: AAAS, CDK5, NUP155, NUP188, NUP205, NUP210, NUP35, NUP42, NUP43, NUP85, NUP88, NUP93, NUP98, POM121, RAE1, SEH1L, STK16, STK17A, SUMO1, TPR [Wang]; MTG1 [Cui2007, Wang]
21. MYC (Myc proto-oncogene protein) induces transcription of RAN [ExTRI, TFactS; PMID 11085504, 23468463]
22. ESR1 (Estrogen receptor) regulates transcription of RAN [HTRIdb; PMID 18414489]
23. hsa-miR-203a-3p targets the mRNA of RAN [miRTarBase; PMID 23190607, 24001611, 24154605]
24. hsa-miR-197 targets the mRNA of RAN [miRTarBase; PMID 26581983, 32027089]
25. hsa-miR-483-3p targets the mRNA of RAN [ncRDeathDB; PMID 24067364]
26. hsa-miR-802 targets the mRNA of RAN [miRTarBase; PMID 32273766]
27. Deacetylation at Lys37 by SIRT7 [SIGNOR; PMID 31075303]
28. Phosphorylation at Ser135 by PAK4 [HPRD, PhosphoSite, REACH, SIGNOR; PMID 20805321, 22960742, 23162738]; PLK1 [HPRD, PhosphoSite, RLIMS-P, SIGNOR; PMID 16930555]
29. Binding partners, no direction known: ADRB2 [InnateDB, Lit-BM-17; PMID 23798571, 24561123]; BIRC5 [IntAct, Lit-BM-17; PMID 23251006]; CEP126 [HPRD, SPIKE; PMID 16169070, 17145710]; CSE1L [HPRD, SPIKE; PMID 9323134, 17145710]; EIF1AX [HINT, Lit-BM-17, SPIKE; PMID 23435562, 16189514]; IPO11 [HINT, HPRD, Lit-BM-17, SPIKE; PMID 11032817, 15545318, 11809816, 16189514]; IPO13 [BioGRID, HINT, IntAct, Lit-BM-17; PMID 17828378, 21139563, 23435562]; IPO5 [HINT, HPRD; PMID 27114554, 35271311, 9114010]; IPO7 [HINT, HPRD, SPIKE; PMID 27114554, 35271311, 9214382, 17145710]; MBP [HPRD, SPIKE; PMID 12101123, 16713569]; NSMF [HPRD, SPIKE; PMID 16169070, 16713569]; NUP54 [HINT, IntAct; PMID 35271311, 32814053]; NUTF2 [BioGRID, DIP, HINT, HPRD, IntAct, Lit-BM-17, SPIKE, Wang; PMID 9533885, 19098896, 10228171, 10679025, 15522285, 24855949, 33961781, 35271311, 8757804, 9368653, 9822603, 25416956, 20805321, 16189514]; PPP1R13L [IntAct, Lit-BM-17; PMID 24855949]; PTMA [HPRD, SPIKE; PMID 11310559, 16189514]; RAN [HINT, HPRD; PMID 10078529, 14684163, 19505478, 24449914, 26272610, 31021318, 35679405, 9305944, 9637251]; RANBP9 [BioGRID, HPRD, Lit-BM-17; PMID 9817760, 11470507]; RANGRF [HINT, HPRD, Lit-BM-17; PMID 10811801, 11290418, 33961781, 35271311]; RGPD6 [HINT, HPRD, IntAct; PMID 11774384, 33961781, 21988832]; SMAD2 [HINT, HPRD; PMID 20195357, 15761153]; SSRP1 [HPRD, SPIKE; PMID 12101123, 16189514]; TNPO1 [BioGRID, HINT, HPRD, Lit-BM-17, SPIKE; PMID 10353245, 12384575, 27114554, 35271311, 10944119, 11024021, 17145710]; TNPO2 [HINT, HuRI; PMID 12384575, 35271311]; TP53BP2 [IntAct, Lit-BM-17; PMID 24855949]; XPO7 [HINT, HuRI, SPIKE; PMID 11024021, 17145710]

Intercellular roles and location: intracellular
NetPath pathways: Androgen receptor (AR); Fibroblast growth factor-1 (FGF1); T Cell Receptor (TCR)